Compound: Penicillic acid
KEGG compound C16804

Properties:
Formula: C8H10O4
Exact mass: 170.0579
Mol weight: 170.1626

Classification:
Natural toxins > Fungal toxins > Mycotoxins > Others

Cross-references:
CAS: 17397-87-4
PubChem: 96023328
NIKKAJI: J3.919E
